Drug: Ethonam nitrate (USAN)
KEGG drug D04085

[Properties]
* Formula: C16H18N2O2. HNO3
* Exact mass: 333.1325
* Mol weight: 333.34

[Efficacy]
* Antifungal

[Cross-references]
* CAS: 15037-55-5
* PubChem: 47206039
* LigandBox: D04085
* NIKKAJI: J243.835F
